FBXO42-mediated degradation of p53 via CUL1/RBX1 (Human)
GO-CAM causal activity model. Organism: Homo sapiens.

Activities:
1. ubiquitin ligase complex scaffold activity, enabled by CUL1 [direct assay: PMID 10644755]
   input: FBXO42 [PMID 19509332]
   occurs in: nucleus [PMID 15145941]
   part of: SCF-dependent proteasomal ubiquitin-dependent protein catabolic process [PMID 22017876]
   directly positively regulates (+) step 2 (FBXO42 ubiquitin-like ligase-substrate adaptor activity) [direct assay: PMID 10644755]

2. ubiquitin-like ligase-substrate adaptor activity, enabled by FBXO42 [direct assay: PMID 36129980]
   input: TP53 [PMID 21127074]
   occurs in: nucleus [PMID 39134694]
   part of: SCF-dependent proteasomal ubiquitin-dependent protein catabolic process [PMID 36129980]
   provides input for step 3 (RBX1 ubiquitin protein ligase activity) [direct assay: PMID 36129980]

3. ubiquitin protein ligase activity, enabled by RBX1 [direct assay: PMID 11027288]
   input: TP53 [PMID 21127074]
   occurs in: nucleus [PMID 11027288]
   part of: SCF-dependent proteasomal ubiquitin-dependent protein catabolic process [PMID 10230407]
   directly negatively regulates (-) step 4 (TP53 DNA-binding transcription activator activity, RNA polymerase II-specific) [direct assay: PMID 11027288]

4. DNA-binding transcription activator activity, RNA polymerase II-specific, enabled by TP53 [direct assay: PMID 12609999]
   occurs in: nucleus [PMID 36108750]
   part of: DNA damage response [PMID 17938203]

Gene products: CUL1, FBXO42, RBX1, TP53